Neurogenic niches and Eph:ephrin signaling
Beyond boundaries—Eph:ephrin signaling in neurogenesis. J Laussu, et al. Cell Adh Migr. 2014 Jul-Aug;8(4):349-359. PMC4594309, F1

Neurogenic niches and Eph:ephrin signaling. (A) In the developing neocortex, radial glial (RG) cells are self-renewing neural progenitors. They may self-renew or give rise directly to neurons or to intermediate progenitors (oRG cells and BP). Bi-directional EphA4:ephrinB1 signaling is required to maintain self-renewal of RG cells. (B) Neural stem cells in the subventricular zone (B cells) are in contact with the ventricle and blood vessels (in red). They give rise to intermediate progenitors (C cells) which differentiate into neuroblasts. Several members of the Eph:ephrin pathway have been shown to limit proliferation of C cells. (C) Two types of neural stem cells (NSC) are present in the subgranular zone (radial NSC and non radial NSC). Both give rise to intermediate progenitors. Eph:ephrin family members play distinct roles along that neurogenesis pathway. BP: basal progenitors; CP: cortical plate; GCL: granule cell layer; IP: intermediate progenitors; IZ: intermediate zone; SGZ: subgranular zone; VZ: ventricular zone. Adapted from Miller and Gauthier-Fisher.

Possible Homo sapiens genes, matched automatically to the figure's text: CP, CCL1, EPHA4
